Equation: 5alpha-ergosta-7,22-diene-3beta,5-diol = ergosterol + H2O
Left side:
- 5alpha-ergosta-7,22-diene-3beta,5-diol [5α-ergosta-7,22-diene-3β,5-diol]: CHEBI:17938; formula C28H46O2, charge 0; SMILES CC(C)[C@@H](C)/C=C/[C@@H](C)[C@H]1CC[C@H]2C3=CC[C@@]4(O)C[C@@H](O)CC[C@]4(C)[C@H]3CC[C@]12C
Right side:
- ergosterol: CHEBI:16933; formula C28H44O, charge 0; SMILES CC(C)[C@@H](C)/C=C/[C@@H](C)[C@H]1CC[C@H]2C3=CC=C4C[C@@H](O)CC[C@]4(C)[C@H]3CC[C@]12C
- H2O [water]: CHEBI:15377; formula H2O, charge 0; SMILES O
Reaction SMILES (left to right): [H][C@]12CC[C@@]3(C)[C@@]([H])(CC[C@]3([H])[C@H](C)/C=C/[C@H](C)C(C)C)/C1=C/C[C@@]1(O)C[C@@H](O)CC[C@@]12C>>[H][C@@]12CC[C@]([H])([C@H](C)/C=C/[C@H](C)C(C)C)[C@@]1(C)CC[C@@]1([H])/C2=C\C=C2\C[C@@H](O)CC[C@@]21C.[H]O[H]
Status: approved, chemically balanced.

Literature: PMID:5442273

Enzyme classification: EC 4.2.1.62, 5alpha-hydroxysteroid dehydratase
Gene Ontology function: GO:0047587 5-alpha-hydroxysteroid dehydratase activity
Cross-references: MetaCyc 5-ALPHA-HYDROXYSTEROID-DEHYDRATASE-RXN; KEGG R03675
Rhea entry RHEA:22064.
